Apoptotic cell death by a TG2/calpain/Bax-dependent mechanism involving both caspase-dependent and caspase-independent pathways
Transglutaminase 2 Promotes Both Caspase-dependent and Caspase-independent Apoptotic Cell Death via the Calpain/Bax Protein Signaling Pathway. Je-Ok Yoo, et al. J Biol Chem. 2012 Apr 27;287(18):14377-14388. PMC3340252, FIGURE 8

Apoptotic cell death by a TG2/calpain/Bax-dependent mechanism involving both caspase-dependent and caspase-independent pathways. Solid arrows indicate apoptotic cell death signaling pathways induced by DH-II-24-mediated PDT as identified in this study. Dotted arrows represent signaling pathways demonstrated previously (, , ). Intracellular ROS (rather than intracellular Ca2+) are major mediators of the cytotoxic response to DH-II-24-mediated PDT (). DH-II-24-mediated PDT results in apoptotic cell death potentially through mitochondria-dependent death pathways that are triggered by TG2 activation. TG2 activation facilitates calpain-mediated Bax translocation to the mitochondria, where Bax may cause the collapse of the ΔΨm. The loss of ΔΨm allows for the release of cytochrome c (Cyto c) and AIF and subsequently induces apoptotic cell death through a synergic effect. MOMP, mitochondrial outer membrane permeabilization.

Text mining of the figure suggests these Homo sapiens genes: CASP7, AIFM1, CASP5, CASP8, CASP9, CASP4, CASP3, CASP10, BAX, CASP2, CASP14, CASP6, CASP12, CASP1
